Rutin (cpd03341) in ModelSEED biochemistry

formula C27H29O16, charge -1, mass 610.0; SMILES C[C@@H]1O[C@@H](OC[C@H]2O[C@@H](Oc3c(-c4ccc(O)c(O)c4)oc4cc([O-])cc(O)c4c3=O)[C@H](O)[C@@H](O)[C@@H]2O)[C@H](O)[C@H](O)[C@H]1O; InChIKey IKGXIBQEEMLURG-NVPNHPEKSA-M

Synonyms: 3-[[6-O-(6-Deoxy-alpha-L-mannopyranosyl)-beta-D-glucopyranosyl]oxy]- 2-(3,4-dihydroxyphenyl)-5,7-dihydroxy-4H-1-benzopyran-4-one; 3-[[6-O-(6-Deoxy-alpha-L-mannopyranosyl)-beta-D-glucopyranosyl]oxy]-2-(3,4-dihydroxyphenyl)-5,7-dihydroxy-4H-1-benzopyran-4-one; Phytomelin; Quercetin 3-rutinoside; Quercetin-3-rutinoside; Rutoside; hydroxyethylrutoside; quercetin 3-O-rutinoside

KEGG C05625; MetaCyc RUTIN

Formed in:
- UDP-L-rhamnose + Isotrifoliin <=> UDP + H+ + Rutin (rxn03351, EC 2.4.1.159)
- Quercetin + Rutinose => H2O + H+ + Rutin (rxn22972, EC 3.2.1.-)
- UDP-L-rhamnose + glucosyl 3-quercetin <=> UDP + H+ + Rutin (rxn24931, EC 2.4.1.159)
Consumed in:
- UDP-xylose + Rutin <=> UDP + H+ + Quercetin 3-(2G-xylosylrutinoside) (rxn04626, EC 2.4.2.35)
- H2O + Rutin <=> beta-L-Rhamnose + glucosyl 3-quercetin (rxn42983)